Text mining of the figure suggests these Homo sapiens genes: VEGFA, PDK1, PDK2, RHEB, PTEN, ELF3

Caption: In endothelial cells, after activation, VEGFR2 is able to stimulate the AKT/mTOR signalling pathway through PI3K. More downstream 4E-BP1, P70S6K1 and S6 are phosphorylated. The mTORC2 complex (insensitive to rapamycin/FKBP12) has been shown to be an activator of AKT. The mTORC1 complex is sensitive to rapamycin (sirolimus) or derivates (everolimus, temsirolimus and deforolimus).
Paper: The VEGF pathway and the AKT/mTOR/p70S6K1 signalling pathway in human epithelial ovarian cancer. X B Trinh, et al. Br J Cancer. 2009 Mar 24;100(6):971-978. PMC2661789, Figure 1
Pathway figure: In endothelial cells, after activation, VEGFR2 is able to stimulate the AKT/mTOR signalling pathway through PI3K
